RPL31 (Homo sapiens): relations recorded in Comparative Toxicogenomics Database
Pathway Commons computed the links between genes from records about chemicals. Many just mean that two genes share a chemical or a treatment in the cited papers.

RPL31 has its expression controlled by FGF2 [PMID 37664457]; NOG [PMID 27188386].
RPL31 has its state changed by AQP7 [PMID 11972053, 32406909]; AQP9 [PMID 11972053, 19341753, 32406909]; AS3MT [PMID 28537708, 32406909]; CTSL [PMID 23968587, 32406909]; GSTO1 [PMID 16930657, 32406909]; OGA; PNP [PMID 12928150, 19248796, 32406909]; SLCO1B1 [PMID 16479312, 32406909].
RPL31 is affected by (-)-demecolcine [PMID 23649840]; 17beta-estradiol [PMID 11179685]; 2,2',4,4'-Tetrabromodiphenyl ether [PMID 31675489]; 2,3,7,8-tetrachlorodibenzodioxine [PMID 11179685]; 2,4,6-tribromophenol [PMID 31675489]; 2,4-dibromophenyl 2,4,6-tribromophenyl ether [PMID 31675489]; 3',5'-cyclic UMP; 3,3',5,5'-tetrabromobisphenol A [PMID 31675489]; 3,3'-diindolylmethane [PMID 11179685]; Arsenic [PMID 25304211]; Bisphenol B [PMID 34186270]; CGP 52608 [PMID 28238834]; FR900359 [PMID 37730182]; N(alpha)-methyl-L-tryptophan [PMID 31054353]; Selenium [PMID 19244175]; Vincristine [PMID 23649840]; arsenite(3-) [PMID 32406909]; benzo[a]pyrene [PMID 27901495]; bisphenol A [PMID 31675489, 34186270, 37567409]; chloropicrin [PMID 26352163]; cisplatin [PMID 27392435]; copper(II) sulfate [PMID 20599845]; coumestrol [PMID 19167446]; curcumin [PMID 17999991]; decabromodiphenyl ether [PMID 31675489].
RPL31 is affected by deoxynivalenol [PMID 31863870]; dicrotophos [PMID 28302478]; dorsomorphin [PMID 27188386]; entinostat [PMID 26272509, 27188386]; enzyme inhibitor [PMID 23301498]; fonofos [PMID 22847954]; formaldehyde [PMID 20655997, 23649840]; hydralazine [PMID 17183730]; ivermectin [PMID 32959892]; lead(0) [PMID 19921347]; methylmercury chloride [PMID 23179753, 28001369]; nickel atom [PMID 24768652, 25583101]; panobinostat [PMID 26272509, 27188386]; parathion [PMID 22847954]; phenylmercury acetate [PMID 26272509, 27188386]; ribonucleotide; sodium arsenite [PMID 30528433]; sodium dichromate [PMID 17685462]; terbufos [PMID 22847954]; trichostatin A [PMID 24935251, 26272509, 27188386]; valproic acid [PMID 17183730, 23179753, 24383497, 24935251, 25979313, 26272509 and 2 more].
RPL31 is in a complex with G3BP1; RORA.